# Rivoglitazone (USAN/INN)
KEGG drug D05739

Properties
- Formula: C20H19N3O4S
- Exact mass: 397.1096
- Mol weight: 397.45

Efficacy
- Antidiabetic, Peroxisome proliferator-activated receptor (PPAR) gamma agonist

Targets
- NR1C3 (PPARG)

Pathways of the targets
- PPAR signaling pathway (hsa03320)

Class
- Antidiabetic agent
- DG01685  Insulin sensitizer
- DG01795  PPAR gamma agonist
- DG01683  Thiazolidinedione type PPAR agonist
- DG02044  Hypoglycemic agent
- DG01683  Thiazolidinedione type PPAR agonist

Classification
- Drug groups > Antidiabetic agent > DG01685  Insulin sensitizer > DG01795  PPAR gamma agonist > DG01683  Thiazolidinedione type PPAR agonist
- Drug groups > Antidiabetic agent > DG02044  Hypoglycemic agent > DG01683  Thiazolidinedione type PPAR agonist
- Target-based classification of drugs > Nuclear receptors > Thyroid hormone like receptors > Peroxisome proliferator-activated receptor (PPAR) > NR1C3 (PPARG)

Comment
- Thiazolidinedione derivative
- Treatment of type II diabetes mellitus

Cross-references
- CAS: 185428-18-6
- PubChem: 47207400
- PDB-CCD: 7VA[PDBj]
- LigandBox: D05739
- NIKKAJI: J2.639.094J
